Ketoprofen
Rattus norvegicus, Comparative Toxicogenomics Database, MeSH D007660

Ketoprofen results in increased expression of protein:
- Mpo (PMID 16080005)

Ketoprofen results in decreased activity of protein:
- Slco1a1 (PMID 11883641)

Interactions in context:
- Pantoprazole inhibits the reaction [Ketoprofen results in increased expression of MPO protein] (PMID 16080005)
- Ketoprofen inhibits the reaction [SLCO1A1 protein results in increased uptake of estradiol-17 beta-glucuronide] (PMID 11883641)
- UGT1A6 protein affects the metabolism of Ketoprofen (PMID 15336321)
- UGT2B1 protein results in increased glucuronidation of Ketoprofen (PMID 8302279)

Effects on cell and tissue processes:
- Ketoprofen results in decreased angiotensin-mediated vasoconstriction involved in regulation of systemic arterial blood pressure (PMID 27225954)
- Ketoprofen results in decreased behavioral response to formalin induced pain (PMID 22236721)
- sodium arsenite inhibits the reaction [Ketoprofen results in decreased behavioral response to formalin induced pain] (PMID 22236721)
- Ketoprofen inhibits the reaction [Lactic Acid results in decreased dopamine biosynthetic process], in Nucleus Accumbens (PMID 24008352)
- Ketoprofen inhibits the reaction [Carrageenan affects inflammatory response] (PMID 22236721)
- sodium arsenite inhibits the reaction [Ketoprofen inhibits the reaction [Carrageenan affects inflammatory response]] (PMID 22236721)
- Ketoprofen inhibits the reaction [[AGT protein co-treated with Sodium Chloride] results in increased positive regulation of blood pressure] (PMID 27225954)
- Ketoprofen inhibits the reaction [Lipopolysaccharides affects positive regulation of fever generation] (PMID 22236721)
- sodium arsenite inhibits the reaction [Ketoprofen inhibits the reaction [Lipopolysaccharides affects positive regulation of fever generation]] (PMID 22236721)
- Ketoprofen inhibits the reaction [Formaldehyde results in increased sensory perception of pain] (PMID 22236721)
- sodium arsenite inhibits the reaction [Ketoprofen inhibits the reaction [Formaldehyde results in increased sensory perception of pain]] (PMID 22236721)
- Ketoprofen inhibits the reaction [[AGT protein co-treated with Sodium Chloride] results in increased vasoconstriction] (PMID 27225954)
